2,3-dichlorobiphenyl
Homo sapiens, Comparative Toxicogenomics Database, MeSH C030375

2,3-dichlorobiphenyl analog results in increased activity of protein:
- NR1I3 (PMID 26231822)

2,3-dichlorobiphenyl results in increased activity of protein:
- NR1I3 (PMID 26231822)

Interactions in context:
- 2,3-dichlorobiphenyl inhibits the reaction [Metribolone results in increased activity of AR protein] (PMID 18324785)
- 2,3-dichlorobiphenyl metabolite inhibits the reaction [SULT2A1 protein results in increased sulfation of Dehydroepiandrosterone] (PMID 24508592)
